Pathway figure: Of targeting host cell calcium dynamics to curtail SARS-CoV-2 infection and COVID-19 pathogenesis
Paper: Potential of targeting host cell calcium dynamics to curtail SARS-CoV-2 infection and COVID-19 pathogenesis. Farina Sultan, et al. Cell Calcium. 2022 Aug 11 ;106:102637-102637. PMC9367204, F1
Text mining of the figure suggests these Homo sapiens genes: TMPRSS2, ACE2, ORAI1, STIM1, SNAR-E, PIKFYVE, LAMP1, PI3

Caption: Crosstalk between SARS-CoV-2 proteins and host cell Ca2+dynamics. Host cell Ca2+signaling regulates all four stages of viral life cell i.e., 1. Attachment to the host cell; 2. Entry; 3. Replication and 4. Egress. SARS-CoV-2 entry into the host cell is mediated by the interaction of viral S-protein with the host ACE2 surface receptors. The process is facilitated by cell surface serine protease-TMPRSS2, which cleaves S1/S2 subunits of the S-protein. Ca2+ plays an important role in manipulating viral entry. S-protein-integrin interaction is possibly maneuvered by Ca2+. Calmodulin, a downstream target protein of Ca2+ can regulate infection by altering ACE2 stability. Following entry, early endosomal conversion to late endosomes is mediated by PIKfyve enzyme which synthesizes PI(3,5)P2. Apilimod, a drug targeting PIKfyve enzyme is in phase 2 clinical trial. Viral replication and protein synthesis begins following viral fusion with the endo-lysosome and release of viral RNA into the host. Tetrandrine targets Ca2+efflux channel-TPC2 localized on the endo-lysosomal system to inhibit viral entry. A small molecule, Auxora inhibits Orai1 to limit the sustained Ca2+influx into the cytosol via SOCE. It can tackle the uncontrolled cytokine storm and inflammation involved in SARS-CoV-2 pathogenesis. Crosstalk between several viral and host proteins modulate host cellular processes. ORF9c interacts with ETC complexes and OMM proteins to regulate oxidative phosphorylation and MAVS, respectively. Viral M-protein interacts with mitochondrial protein CCDC58 leading to reduced mitochondrial CRC. Several SARS proteins such as NSP6, ORF3a, ORF9b, ORF9c and ORF10 interact with mPTP causing pore opening, OCR reduction and mitochondrial dysfunction. Viral NSP4 interacts with IMM proteins to regulate mitochondrial morphology and convoluted membranes formation. Interaction between host TRPML3 and viral ORF3a plays a crucial role in lysosomal exocytosis by manipulating cytosolic Ca2+levels and interacting with key proteins involved in the exocytic pathway, thereby promoting egress of mature virions.
